EC 1.3.1.117: hydroxycinnamoyl-CoA reductase (BRENDA)
Reaction: dihydro-4-coumaroyl-CoA + NADP+ = trans-4-coumaroyl-CoA + NADPH + H+
Class: Oxidoreductases > Acting on the CH-CH group of donors > With NAD+ or NADP+ as acceptor
Synonyms: hydroxycinnamoyl-CoA double bond reductase, MdHCDBR
MetaCyc pathways: flavonoid di-C-glucosylation; phloridzin biosynthesis

Protein:
- Malus domestica [Ibdah 2014]

Natural substrates and products:
- trans-4-coumaroyl-CoA + NADPH + H+ -> dihydro-4-coumaroyl-CoA + NADP+ (enzyme prefers feruloyl-CoA to p-coumaroyl-CoA by a factor of 2.1); Malus domestica [Ibdah 2014]
- trans-feruloyl-CoA + NADPH + H+ -> dihydroferuloyl-CoA + NADP+ (enzyme prefers feruloyl-CoA to p-coumaroyl-CoA by a factor of 2.1); Malus domestica [Ibdah 2014]

Substrates and products:
- trans-4-coumaroyl-CoA + NADPH + H+ -> dihydro-4-coumaroyl-CoA + NADP+; Malus domestica [Ibdah 2014]
- trans-feruloyl-CoA + NADPH + H+ -> dihydroferuloyl-CoA + NADP+; Malus domestica [Ibdah 2014]

Cofactors:
- NADP+; Malus domestica [Ibdah 2014]
- NADPH; Malus domestica [Ibdah 2014]

KM:
- 0.093 mM for trans-feruloyl-CoA (pH 50, 35°C); Malus domestica [Ibdah 2014]
- 0.097 mM for trans-4-coumaroyl-CoA (pH 50, 35°C); Malus domestica [Ibdah 2014]
- 0.101 mM for NADPH (pH 50, 35°C); Malus domestica [Ibdah 2014]

kcat:
- 0.0019 s-1 for trans-4-coumaroyl-CoA (pH 50, 35°C); Malus domestica [Ibdah 2014]
- 0.0023 s-1 for NADPH (pH 50, 35°C); Malus domestica [Ibdah 2014]
- 0.0042 s-1 for trans-feruloyl-CoA (pH 50, 35°C); Malus domestica [Ibdah 2014]

Subunits:
- x * 38400, SDS-PAGE and calculated from sequence; Malus domestica [Ibdah 2014]

Temperature optimum:
- 40 °C; Malus domestica [Ibdah 2014]

pI:
- 6.9 (calculated from sequence); Malus domestica [Ibdah 2014]

Cloning:
- expression in Escherichia coli; Malus domestica [Ibdah 2014]

References:
[Ibdah 2014] Ibdah, M.; Berim, A.; Martens, S.; Valderrama, A.L.; Palmieri, L.; Lewinsohn, E.; Gang, D.R. Identification and cloning of an NADPH-dependent hydroxycinnamoyl-CoA double bond reductase involved in dihydrochalcone formation in Malus x domestica Borkh (2014), Phytochemistry, 107, 24-31 .